# Gamma-glutamylcyclotransferase family protein YtfP (ytfP, b4222, UniProt P0AE48)

Organism: Escherichia coli K-12 MG1655
Specific function: May play a role in antibiotic biosynthesis.